# uridine 5'-monophosphate phosphoribohydrolase
KEGG reaction R12955

Equation:
UMP + H2O <=> Uracil + D-Ribose 5-phosphate

Compounds:
H2O (C00001, H2O)
UMP (C00105, C9H13N2O9P)
Uracil (C00106, C4H4N2O2)
D-Ribose 5-phosphate (C00117, C5H11O8P)

Substrate-product pairs:
UMP / Uracil (RC00063)

Pathways:
Pyrimidine metabolism (map00240)
Metabolic pathways (map01100)
Nucleotide metabolism (map01232)

Enzymes:
pyrimidine-5'-nucleotide nucleosidase (EC 3.2.2.10)

Orthologs:
pyrimidine/purine-5'-nucleotide nucleosidase (ppnN, K06966): E. coli ppnN
